Thioacetamide (part 2 of 2)
Mus musculus, Comparative Toxicogenomics Database, MeSH D013853

- POMC protein alternative form inhibits the reaction [Thioacetamide results in increased expression of PTGS2 protein] (PMID 16511523)
- POMC protein alternative form inhibits the reaction [Thioacetamide results in increased expression of TGFB1 mRNA] (PMID 16511523)
- POMC protein alternative form inhibits the reaction [Thioacetamide results in increased expression of TIMP1 mRNA] (PMID 16511523)
- POMC protein alternative form inhibits the reaction [Thioacetamide results in increased expression of TNF mRNA] (PMID 15313186, 16511523)
- POMC protein alternative form inhibits the reaction [Thioacetamide results in increased expression of VCAM1 mRNA] (PMID 16511523)
- [Tadalafil co-treated with Thioacetamide] results in increased expression of PRKG1 protein (PMID 31323263)
- [Ethanol co-treated with Thioacetamide] results in increased expression of PTGS2 mRNA (PMID 21863215)
- Tadalafil inhibits the reaction [Thioacetamide results in increased phosphorylation of RELA protein] (PMID 31323263)
- cucurbitacin E inhibits the reaction [Thioacetamide results in increased phosphorylation of RPS6KB1 protein] (PMID 27363783)
- Curcumin inhibits the reaction [Thioacetamide results in increased phosphorylation of RPS6KB1 protein] (PMID 27363783)
- Thioacetamide inhibits the reaction [SOD1 gene mutant form results in decreased expression of SCD1 protein] (PMID 27349771)
- Mirtazapine inhibits the reaction [Thioacetamide results in increased expression of SMAD3 protein modified form] (PMID 28623179)
- SOD1 gene mutant form results in decreased susceptibility to Thioacetamide (PMID 27349771)
- Thioacetamide promotes the reaction [SOD1 gene mutant form results in increased abundance of Glutathione] (PMID 27349771)
- SPARC protein affects the reaction [Thioacetamide results in increased expression of TGFB1 mRNA] (PMID 23408952)
- SPARC protein affects the reaction [Thioacetamide results in increased expression of TGFB1 protein] (PMID 23408952)
- SPARC protein affects the susceptibility to Thioacetamide (PMID 23408952)
- Tadalafil inhibits the reaction [Thioacetamide results in decreased expression of SYP protein] (PMID 31323263)
- 3-(5-(2,3-dichlorophenyl)-1H-tetrazol-1-yl)methylpyridine inhibits the reaction [Thioacetamide results in increased expression of TGFB1 protein] (PMID 32721574)
- Drugs, Chinese Herbal inhibits the reaction [Thioacetamide results in increased expression of TGFB1 mRNA] (PMID 18606216)
- [Ethanol co-treated with Thioacetamide] results in increased expression of TGFB1 mRNA (PMID 21863215)
- Grape Seed Proanthocyanidins inhibits the reaction [Thioacetamide results in increased expression of TGFB1 mRNA] (PMID 22863721)
- Melitten inhibits the reaction [Thioacetamide results in increased expression of TGFB1 protein] (PMID 21969711)
- Mirtazapine inhibits the reaction [Thioacetamide results in increased expression of TGFB1 protein] (PMID 28623179)
- TGFB1 protein affects the susceptibility to Thioacetamide (PMID 15075984)
- TGFBR1 protein promotes the reaction [Thioacetamide results in increased expression of TGFB1 mRNA] (PMID 28560358)
- TGFBR1 protein results in increased susceptibility to Thioacetamide (PMID 28560358)
- 2,5-dimethyl-4-benzoquinone inhibits the reaction [Thioacetamide results in increased expression of TIMP1 mRNA] (PMID 31935363)
- 2,5-dimethyl-4-benzoquinone inhibits the reaction [Thioacetamide results in increased expression of TIMP1 protein] (PMID 31935363)
- 2-tert-butyl-4-quinone inhibits the reaction [Thioacetamide results in increased expression of TIMP1 mRNA] (PMID 31935363)
- 2-tert-butyl-4-quinone inhibits the reaction [Thioacetamide results in increased expression of TIMP1 protein] (PMID 31935363)
- cucurbitacin E inhibits the reaction [Thioacetamide results in increased expression of TIMP1 protein] (PMID 27363783)
- Curcumin inhibits the reaction [Thioacetamide results in increased expression of TIMP1 protein] (PMID 27363783)
- [Ethanol co-treated with Thioacetamide] results in increased expression of TIMP1 mRNA (PMID 21863215)
- phenylbenzoquinone inhibits the reaction [Thioacetamide results in increased expression of TIMP1 mRNA] (PMID 31935363)
- phenylbenzoquinone inhibits the reaction [Thioacetamide results in increased expression of TIMP1 protein] (PMID 31935363)
- [Thioacetamide co-treated with Ethanol] results in increased expression of TIMP1 protein (PMID 16780996)
- Thioacetamide results in increased expression of and results in increased activity of TIMP1 protein (PMID 16511523)
- thymoquinone inhibits the reaction [Thioacetamide results in increased expression of TIMP1 mRNA] (PMID 31935363)
- thymoquinone inhibits the reaction [Thioacetamide results in increased expression of TIMP1 protein] (PMID 31935363)
- calpain inhibitor III inhibits the reaction [Thioacetamide results in increased expression of TNF mRNA] (PMID 15316131)
- Edaravone inhibits the reaction [Thioacetamide results in increased expression of TNF mRNA] (PMID 36343683)
- [Ethanol co-treated with Thioacetamide] results in increased expression of TNF mRNA (PMID 21863215)
- Melitten inhibits the reaction [Thioacetamide results in increased expression of TNF protein] (PMID 21969711)
- Tadalafil inhibits the reaction [Thioacetamide results in increased expression of TNF protein] (PMID 31323263)
- Thioacetamide results in increased expression of and results in increased activity of TNF protein (PMID 21969711)
- TXNIP protein results in increased susceptibility to Thioacetamide (PMID 20713078)
- Melitten inhibits the reaction [Thioacetamide results in increased expression of VCAM1 protein] (PMID 21969711)
- [Thioacetamide co-treated with Ethanol] results in increased expression of VEGFA protein (PMID 16780996)

Effects on cell and tissue processes:
- cucurbitacin E inhibits the reaction [Thioacetamide results in increased activation of protein kinase B activity], in Liver (PMID 27363783)
- Curcumin inhibits the reaction [Thioacetamide results in increased activation of protein kinase B activity], in Liver (PMID 27363783)
- Thioacetamide results in increased activation of protein kinase B activity, in Liver (PMID 27363783)
- Mirtazapine inhibits the reaction [Thioacetamide results in increased activation of protein kinase C activity], in Liver (PMID 28623179)
- Thioacetamide results in increased activation of protein kinase C activity, in Liver (PMID 28623179)
- [TGFBR1 protein results in increased susceptibility to Thioacetamide] which results in increased apoptotic process, in Liver (PMID 28560358)
- Tadalafil inhibits the reaction [Thioacetamide results in increased astrocyte activation], in Cerebral Cortex, Astrocytes (PMID 31323263)
- Tadalafil inhibits the reaction [Thioacetamide results in increased astrocyte activation], in CA1 Region, Hippocampal, Astrocytes (PMID 31323263)
- Tadalafil inhibits the reaction [[Thioacetamide results in increased astrocyte activation] which results in increased expression of GFAP protein], in Cerebral Cortex, Astrocytes (PMID 31323263)
- Tadalafil inhibits the reaction [[Thioacetamide results in increased astrocyte activation] which results in increased expression of GFAP protein], in CA1 Region, Hippocampal, Astrocytes (PMID 31323263)
- Thioacetamide results in increased astrocyte activation, in Cerebral Cortex, Astrocytes (PMID 31323263)
- Thioacetamide results in increased astrocyte activation, in CA1 Region, Hippocampal, Astrocytes (PMID 31323263)
- [Thioacetamide results in increased astrocyte activation] which results in increased expression of GFAP protein, in Cerebral Cortex (PMID 31323263)
- [Thioacetamide results in increased astrocyte activation] which results in increased expression of GFAP protein, in Cerebral Cortex, Astrocytes (PMID 31323263)
- [Thioacetamide results in increased astrocyte activation] which results in increased expression of GFAP protein, in CA1 Region, Hippocampal, Astrocytes (PMID 31323263)
- Thioacetamide results in increased cell death, in Liver (PMID 28800171)
- TGFBR1 protein promotes the reaction [Thioacetamide results in increased cell population proliferation], in Liver, Myofibroblasts (PMID 28560358)
- Thioacetamide results in increased cell population proliferation, in Liver, Myofibroblasts (PMID 28560358)
- Thioacetamide results in increased cellular response to DNA damage stimulus, in Liver (PMID 29777724)
- AKR1A1 protein affects the reaction [Thioacetamide results in increased detection of oxidative stress], in Liver (PMID 29763686)
- Thioacetamide results in increased detection of oxidative stress, in Liver (PMID 29763686)
- S100B protein promotes the reaction [Thioacetamide results in increased glial cell-neuron signaling], in Astrocytes, Neural Stem Cells, Cell Line, Tumor (PMID 34792689)
- S100B protein promotes the reaction [[Thioacetamide results in increased glial cell-neuron signaling] which results in increased negative regulation of cell population proliferation], in Astrocytes, Neural Stem Cells, Cell Line, Tumor (PMID 34792689)
- S100B protein promotes the reaction [[Thioacetamide results in increased glial cell-neuron signaling] which results in increased positive regulation of neuron apoptotic process], in Astrocytes, Neural Stem Cells, Cell Line, Tumor (PMID 34792689)
- Thioacetamide results in increased glial cell-neuron signaling, in Astrocytes, Neural Stem Cells, Cell Line, Tumor (PMID 34792689)
- [Thioacetamide results in increased glial cell-neuron signaling] which results in increased negative regulation of cell population proliferation, in Astrocytes, Neural Stem Cells, Cell Line, Tumor (PMID 34792689)
- [Thioacetamide results in increased glial cell-neuron signaling] which results in increased positive regulation of neuron apoptotic process, in Astrocytes, Neural Stem Cells, Cell Line, Tumor (PMID 34792689)
- Thioacetamide results in decreased glutathione biosynthetic process, in Liver (PMID 28800171)
- Mirtazapine inhibits the reaction [Thioacetamide affects glutathione metabolic process], in Liver (PMID 28623179)
- Mirtazapine inhibits the reaction [[Thioacetamide affects glutathione metabolic process] which results in decreased abundance of Glutathione], in Liver (PMID 28623179)
- Thioacetamide affects glutathione metabolic process, in Liver (PMID 27349771, 28623179)
- [Thioacetamide affects glutathione metabolic process] which results in decreased abundance of Glutathione, in Liver (PMID 28623179)
- [Thioacetamide affects glutathione metabolic process] which results in increased abundance of Glutathione, in Liver (PMID 27349771)
- Thioacetamide results in increased glutathione peroxidase activity, in Liver (PMID 28800171)
- Thioacetamide results in decreased glutathione transferase activity, in Liver (PMID 28800171)
- AKR1A1 protein affects the reaction [Thioacetamide results in increased lactate dehydrogenase activity], in Plasma (PMID 29763686)
- Thioacetamide results in increased lactate dehydrogenase activity, in Plasma (PMID 29763686)
- Thioacetamide results in increased L-aspartate:2-oxoglutarate aminotransferase activity, in Serum (PMID 28800171)
- Tadalafil inhibits the reaction [Thioacetamide results in decreased learning] (PMID 31323263)
- Thioacetamide results in decreased learning (PMID 31323263)
- Thioacetamide results in increased lipid catabolic process, in Liver (PMID 28800171, 29763686)
- 2,5-dimethyl-4-benzoquinone inhibits the reaction [Thioacetamide results in increased lipid oxidation], in Liver (PMID 31935363)
- 2,5-dimethyl-4-benzoquinone inhibits the reaction [[Thioacetamide results in increased lipid oxidation] which results in increased abundance of Malondialdehyde], in Liver (PMID 31935363)
- 2-tert-butyl-4-quinone inhibits the reaction [Thioacetamide results in increased lipid oxidation], in Liver (PMID 31935363)
- 2-tert-butyl-4-quinone inhibits the reaction [[Thioacetamide results in increased lipid oxidation] which results in increased abundance of Malondialdehyde], in Liver (PMID 31935363)
- Mirtazapine inhibits the reaction [Thioacetamide results in increased lipid oxidation], in Liver (PMID 28623179)
- Mirtazapine inhibits the reaction [[Thioacetamide results in increased lipid oxidation] which results in increased abundance of Thiobarbituric Acid Reactive Substances], in Liver (PMID 28623179)
- phenylbenzoquinone inhibits the reaction [Thioacetamide results in increased lipid oxidation], in Liver (PMID 31935363)
- phenylbenzoquinone inhibits the reaction [[Thioacetamide results in increased lipid oxidation] which results in increased abundance of Malondialdehyde], in Liver (PMID 31935363)
- Thioacetamide results in increased lipid oxidation, in Liver (PMID 28623179, 31935363)
- [Thioacetamide results in increased lipid oxidation] which results in increased abundance of Malondialdehyde, in Liver (PMID 31935363)
- [Thioacetamide results in increased lipid oxidation] which results in increased abundance of Thiobarbituric Acid Reactive Substances, in Liver (PMID 28623179)
- thymoquinone inhibits the reaction [Thioacetamide results in increased lipid oxidation], in Liver (PMID 31935363)
- thymoquinone inhibits the reaction [[Thioacetamide results in increased lipid oxidation] which results in increased abundance of Malondialdehyde], in Liver (PMID 31935363)
- [TGFBR1 protein results in increased susceptibility to Thioacetamide] which results in increased macrophage migration, in Liver (PMID 28560358)
- Tadalafil inhibits the reaction [Thioacetamide results in decreased memory] (PMID 31323263)
- Thioacetamide results in decreased memory (PMID 31323263)
- Tadalafil inhibits the reaction [Thioacetamide results in increased microglial cell activation], in Cerebral Cortex, Microglia (PMID 31323263)
- Tadalafil inhibits the reaction [Thioacetamide results in increased microglial cell activation], in CA1 Region, Hippocampal, Microglia (PMID 31323263)
- Tadalafil inhibits the reaction [[Thioacetamide results in increased microglial cell activation] which results in increased expression of AIF1 protein], in Cerebral Cortex, Microglia (PMID 31323263)
- Tadalafil inhibits the reaction [[Thioacetamide results in increased microglial cell activation] which results in increased expression of AIF1 protein], in CA1 Region, Hippocampal, Microglia (PMID 31323263)
- Thioacetamide results in increased microglial cell activation, in Cerebral Cortex, Microglia (PMID 31323263)
- Thioacetamide results in increased microglial cell activation, in CA1 Region, Hippocampal, Microglia (PMID 31323263)
- [Thioacetamide results in increased microglial cell activation] which results in increased expression of AIF1 protein, in Cerebral Cortex, Microglia (PMID 31323263)
- [Thioacetamide results in increased microglial cell activation] which results in increased expression of AIF1 protein, in CA1 Region, Hippocampal, Microglia (PMID 31323263)
- Thioacetamide results in increased necrotic cell death, in Liver (PMID 29777724)
- [TGFBR1 protein results in increased susceptibility to Thioacetamide] which results in increased neutrophil migration, in Liver (PMID 28560358)
- Tadalafil inhibits the reaction [Thioacetamide results in increased nitric oxide biosynthetic process], in Serum (PMID 31323263)
- Thioacetamide results in increased nitric oxide biosynthetic process, in Serum (PMID 31323263)
- AKR1A1 protein affects the reaction [Thioacetamide results in increased peptidyl-lysine acetylation], in Liver (PMID 29763686)
- Thioacetamide results in increased peptidyl-lysine acetylation, in Liver (PMID 27349771, 29763686)
- 3-(5-(2,3-dichlorophenyl)-1H-tetrazol-1-yl)methylpyridine inhibits the reaction [Thioacetamide results in increased positive regulation of apoptotic DNA fragmentation], in Liver (PMID 32721574)
- Thioacetamide results in increased positive regulation of apoptotic DNA fragmentation, in Liver (PMID 32721574)
- Thioacetamide results in increased positive regulation of cell death, in Liver (PMID 27349771)
- 2,5-dimethyl-4-benzoquinone inhibits the reaction [Thioacetamide results in increased positive regulation of collagen biosynthetic process], in Liver (PMID 31935363)
- 2-tert-butyl-4-quinone inhibits the reaction [Thioacetamide results in increased positive regulation of collagen biosynthetic process], in Liver (PMID 31935363)
- cucurbitacin E inhibits the reaction [Thioacetamide results in increased positive regulation of collagen biosynthetic process], in Liver (PMID 27363783)
- Curcumin inhibits the reaction [Thioacetamide results in increased positive regulation of collagen biosynthetic process], in Liver (PMID 27363783)
- Mirtazapine inhibits the reaction [Thioacetamide results in increased positive regulation of collagen biosynthetic process], in Liver (PMID 28623179)
- phenylbenzoquinone inhibits the reaction [Thioacetamide results in increased positive regulation of collagen biosynthetic process], in Liver (PMID 31935363)
- Thioacetamide results in increased positive regulation of collagen biosynthetic process, in Liver (PMID 27363783, 28623179, 31935363)
- thymoquinone inhibits the reaction [Thioacetamide results in increased positive regulation of collagen biosynthetic process], in Liver (PMID 31935363)
- Mirtazapine inhibits the reaction [Thioacetamide results in increased positive regulation of ERK1 and ERK2 cascade], in Liver (PMID 28623179)
- Thioacetamide results in increased positive regulation of ERK1 and ERK2 cascade, in Liver (PMID 28623179)
- ACE2 gene mutant form promotes the reaction [Thioacetamide results in increased positive regulation of inflammatory response], in Liver (PMID 28845018)
- Thioacetamide results in increased positive regulation of inflammatory response, in Liver (PMID 28845018)
- SOD1 gene mutant form promotes the reaction [Thioacetamide results in increased positive regulation of lipid storage], in Liver (PMID 27349771)
- Thioacetamide results in increased positive regulation of lipid storage, in Liver (PMID 27349771)
- 3-(5-(2,3-dichlorophenyl)-1H-tetrazol-1-yl)methylpyridine inhibits the reaction [Thioacetamide results in increased positive regulation of macrophage chemotaxis], in Liver (PMID 32721574)
- Thioacetamide results in increased positive regulation of macrophage chemotaxis, in Liver (PMID 32721574)
- 3-(5-(2,3-dichlorophenyl)-1H-tetrazol-1-yl)methylpyridine inhibits the reaction [Thioacetamide results in increased positive regulation of neutrophil chemotaxis], in Liver (PMID 32721574)
- Thioacetamide results in decreased positive regulation of organelle organization, in Hepatocytes, Cell Membrane, Bile Canaliculi (PMID 31102694)
- cucurbitacin E inhibits the reaction [Thioacetamide results in increased positive regulation of phosphatidylinositol 3-kinase signaling], in Liver (PMID 27363783)
- Curcumin inhibits the reaction [Thioacetamide results in increased positive regulation of phosphatidylinositol 3-kinase signaling], in Liver (PMID 27363783)
- Thioacetamide results in increased positive regulation of phosphatidylinositol 3-kinase signaling, in Liver (PMID 27363783)
- 3-(5-(2,3-dichlorophenyl)-1H-tetrazol-1-yl)methylpyridine inhibits the reaction [Thioacetamide results in increased positive regulation of protein localization to nucleus], in Liver (PMID 32721574)
- 3-(5-(2,3-dichlorophenyl)-1H-tetrazol-1-yl)methylpyridine inhibits the reaction [[Thioacetamide results in increased positive regulation of protein localization to nucleus] which affects the localization of NFKB2 protein], in Liver (PMID 32721574)
- Thioacetamide results in increased positive regulation of protein localization to nucleus, in Liver (PMID 32721574)
- [Thioacetamide results in increased positive regulation of protein localization to nucleus] which affects the localization of NFKB2 protein, in Liver (PMID 32721574)
- cucurbitacin E inhibits the reaction [Thioacetamide results in decreased positive regulation of protein serine/threonine kinase activity], in Hepatic Stellate Cells, Cell Line (PMID 27363783)
- Curcumin inhibits the reaction [Thioacetamide results in decreased positive regulation of protein serine/threonine kinase activity], in Hepatic Stellate Cells, Cell Line (PMID 27363783)
- Thioacetamide results in decreased positive regulation of protein serine/threonine kinase activity, in Hepatic Stellate Cells, Cell Line (PMID 27363783)
- Mirtazapine inhibits the reaction [Thioacetamide results in increased positive regulation of serotonin biosynthetic process], in Liver (PMID 28623179)
- Thioacetamide results in increased positive regulation of serotonin biosynthetic process, in Liver (PMID 28623179)
- Thioacetamide results in increased reactive oxygen species biosynthetic process, in Liver (PMID 28800171)
- [Nicotine results in increased response to toxic substance] which results in increased susceptibility to Thioacetamide, in Liver (PMID 28440100)
- [tetrathiomolybdate results in decreased response to xenobiotic stimulus] which results in decreased susceptibility to Thioacetamide, in Liver (PMID 27349771)
- Tadalafil inhibits the reaction [Thioacetamide results in decreased synapse organization], in Cerebral Cortex (PMID 31323263)
- Tadalafil inhibits the reaction [[Thioacetamide results in decreased synapse organization] which results in decreased expression of SYP protein], in Cerebral Cortex (PMID 31323263)
- Thioacetamide results in decreased synapse organization, in Cerebral Cortex (PMID 31323263)
- [Thioacetamide results in decreased synapse organization] which results in decreased expression of SYP protein, in Cerebral Cortex (PMID 31323263)
- [TGFBR1 protein results in increased susceptibility to Thioacetamide] which results in increased T cell migration, in Liver (PMID 28560358)
